Pathway figure: Metabolic Pi sensing in mammals (modified from )
Paper: Importance of Dietary Phosphorus for Bone Metabolism and Healthy Aging. Juan Serna, et al. Nutrients. 2020 Oct;12(10):3001. PMC7599912, F3
Candidate Homo sapiens genes, from OCR of the figure and alias matching: CASR, FRS2, GRB2, IP6K1, SPX

Caption: Schematic representation of metabolic Pi sensing in mammals (modified from []). Pi sensing in mammals can be divided into the distinct processes of extracellular Pi (Pi e) sensing and intracellular Pi (Pi i) sensing. (a) Extracellular Pi can be imported into the cell by the sodium-dependent phosphate transport protein 2b (Npt2b), which changes the intracellular Pi concentration. (b) An increase in intracellular Pi stimulates synthesis of 5-diphosphoinositol 1,2,3,4,6-pentakisphosphate (IP7) from inositol hexakisphosphate (IP6) by the inositol hexakisphosphate kinases 1 and -2 [,]. IP7 can be further converted into 1,5-bisdiphosphoinositol 1,2,3,4-tetrakisphosphate (IP8) by diphosphoinositol pentakisphosphate kinases []. Pi efflux through xenotropic and polytropic retrovirus receptor 1 (XPR1) maintains the intracellular Pi concentration, and this process is stimulated by the binding of IP7 and IP8 to the SPX domain of this Pi exporter [,]. (c) In addition to stimulating IP7 and IP8 synthesis, Pi can also stimulate ATP flux by serving as a substrate for ATP synthesis at complex V of the respiratory chain in the mitochondria and by stimulating the respiratory chain directly [,]. ATP inhibits the AMP-activated protein kinase (AMPK) pathway, while AMP and ADP activate it [,]. (d) PIT1 and PIT2, similar to Npt2b, function as Pi transporters, which raise intracellular Pi. PIT1 and PIT2 also heterodimerize in response to Pi and activate the extracellular signal-regulated kinases 1 and 2 (ERK1/2) pathway transport-independently [,]. (e) The binding of nanohydroxyapatite (nHAp) crystals to the cell surface may bridge PIT1 and FGFR1 []. FGFR1 activates the AKT, protein kinase C (PKC), and ERK1/2 pathways. (f) In addition to PIT1, PIT2 and FGFR1, the calcium-sensing receptor (CASR) may also function as an extracellular Pi sensor, at least in parathyroid cells [,]. Pi acts at arginine residue 62 of the CASR as a non-competitive antagonist [,], thereby inhibiting the inhibitory G protein Gi []. Through the actions of AMPK, AKT, PKC, ERK1/2, and G protein, extracellular Pi can regulate gene transcription, such as the expression of osteopontin in bone cells [,,,] and vascular smooth muscle cells [,]. Pi, inorganic phosphate. Pi e, extracellular Pi. Pi i, intracellular Pi. Na, sodium. NPT2b, sodium-dependent phosphate transport protein 2b. IP6K1/2, inositol hexakisphosphate kinases 1 and -2. IP6, inositol hexakisphosphate. IP7, 5-diphosphoinositol 1,2,3,4,6-pentakisphosphate. IP8, 1,5-bisdiphosphoinositol 1,2,3,4-tetrakisphosphate. XPR1, xenotropic and polytropic retrovirus receptor 1. SPX, a domain of XPR1. PIC, mitochondrial phosphate carrier. ADP, adenosine diphosphate. ATP, adenosine triphosphate. AMPK, adenosine monophosphate-activated protein kinase. PIT1, type III sodium-dependent Pi transporter 1. PIT2, type III sodium-dependent Pi transporter 2. nHAp, nanohydroxyapatite. FGFR1c, fibroblast growth factor receptor 1 isoform c. FRS2, FGFR substrate 2. PLCγ, phospholipase C gamma isoform. SOS, son of sevenless. GRB2, growth factor receptor bound protein 2. ERK1/2, extracellular signal-regulated kinases 1 and 2. AKT, protein kinase B. PKC, protein kinase C. CASR, calcium-sensing receptor. Gi, inhibitory G protein. (I, II, III, IV, V), complexes I-V of the mitochondrial respiratory chain.
